Pathway: phospholipid metabolism
Organism: Mesorhizobium japonicum (strain LMG 29417 / CECT 9101 / MAFF 303099) (Mesorhizobium loti (strain MAFF 303099))

Class: Lipid metabolism

Member: Phosphate acyltransferase, gene plsX (mlr8423), UniProt Q982Z9, EC 2.3.1.274
  a fatty acyl-[ACP] + phosphate = an acyl phosphate + holo-[ACP] [RHEA:42292]
  Location: Cytoplasm
  Evidence for the pathway: by sequence model
Member: Glycerol-3-phosphate acyltransferase, gene plsY (mlr0688), UniProt Q98M84, EC 2.3.1.275
  an acyl phosphate + sn-glycerol 3-phosphate = a 1-acyl-sn-glycero-3-phosphate + phosphate [RHEA:34075]
  Location: Cell inner membrane; Multi-pass membrane protein
  Evidence for the pathway: by sequence model
